EC 3.2.1.B44: glycyrrhizin glucuronohydrolase (glycyrrhetinic acid 3-O-beta-D-glucuronide-forming) (BRENDA)
MetaCyc pathways: baicalein degradation (hydrogen peroxide detoxification); baicalein metabolism

Protein:
- Talaromyces pinophilus, Talaromyces pinophilus Li-93 [Xu 2018]

Substrates and products:
- 4-nitrophenyl beta-D-glucuronopyranoside + H2O -> 4-nitrophenol + D-glucuronate (at 5.8% as compared to hydrolysis of glycyrrhizin); Talaromyces pinophilus, Talaromyces pinophilus Li-93 [Xu 2018]
- baicalin + H2O -> 5,6,7-trihydroxyflavone + D-glucuronate (at 13.2% as compared to hydrolysis of glycyrrhizin); Talaromyces pinophilus, Talaromyces pinophilus Li-93 [Xu 2018]
- glycyrrhizin + H2O -> glycyrrhetinate 3-O-beta-D-glucuronide + D-glucuronate (the enzyme recognizes and hydrolyzed the distal glucuronic bond of glycyrrhizin but can not cleave the glucuronic bond in glycyrrhetinic acid 3-O-mono-beta-D-glucuronide); Talaromyces pinophilus, Talaromyces pinophilus Li-93 [Xu 2018]
- quercetin 3-O-beta-D-glucuronide + H2O -> quercetin + D-glucuronate (at 51.2% as compared to hydrolysis of glycyrrhizin); Talaromyces pinophilus, Talaromyces pinophilus Li-93 [Xu 2018]

Activators (+):
- dithiothreitol (10 mM, about 1.1fold activation); Talaromyces pinophilus [Xu 2018]
- EDTA (10 mM, about 1.1fold activation); Talaromyces pinophilus [Xu 2018]
- glutathione (10 mM, about 1.2fold activation); Talaromyces pinophilus [Xu 2018]

Inhibitors (-):
- Al3+ (10 mM, more than 90% loss of activity); Talaromyces pinophilus [Xu 2018]
- Ca2+ (10 mM, about 35% loss of activity); Talaromyces pinophilus [Xu 2018]
- Cu2+ (10 mM, more than 90% loss of activity); Talaromyces pinophilus [Xu 2018]
- Fe2+ (10 mM, more than 90% loss of activity); Talaromyces pinophilus [Xu 2018]
- Mn2+ (10 mM, about 40% loss of activity); Talaromyces pinophilus [Xu 2018]
- Ni2+ (10 mM, about 35% loss of activity); Talaromyces pinophilus [Xu 2018]
- SDS (5 mM, about 70% loss of activity); Talaromyces pinophilus [Xu 2018]
- Triton X-100 (5 mM, about 40% loss of activity); Talaromyces pinophilus [Xu 2018]
- Zn2+ (10 mM, about 60% loss of activity); Talaromyces pinophilus [Xu 2018]

KM:
- 0.54 mM for glycyrrhizin (pH 4.5, 45°C); Talaromyces pinophilus [Xu 2018]
- 0.76 mM for quercetin 3-O-beta-D-glucuronide (pH 4.5, 45°C); Talaromyces pinophilus [Xu 2018]
- 25.56 mM for 4-nitrophenyl beta-D-glucuronopyranoside (pH 4.5, 45°C); Talaromyces pinophilus [Xu 2018]
- 6.88 mM for Baicalin (pH 4.5, 45°C); Talaromyces pinophilus [Xu 2018]

kcat:
- 0.26 s-1 for 4-nitrophenyl beta-D-glucuronopyranoside (pH 4.5, 45°C); Talaromyces pinophilus [Xu 2018]
- 2.9 s-1 for Baicalin (pH 4.5, 45°C); Talaromyces pinophilus [Xu 2018]
- 2.9 s-1 for quercetin 3-O-beta-D-glucuronide (pH 4.5, 45°C); Talaromyces pinophilus [Xu 2018]
- 6 s-1 for glycyrrhizin (pH 4.5, 45°C); Talaromyces pinophilus [Xu 2018]

kcat/KM:
- 0.01 mM-1 s-1 for 4-nitrophenyl beta-D-glucuronopyranoside (pH 4.5, 45°C); Talaromyces pinophilus [Xu 2018]
- 0.29 mM-1 s-1 for Baicalin (pH 4.5, 45°C); Talaromyces pinophilus [Xu 2018]
- 11.14 mM-1 s-1 for glycyrrhizin (pH 4.5, 45°C); Talaromyces pinophilus [Xu 2018]
- 3.83 mM-1 s-1 for quercetin 3-O-beta-D-glucuronide (pH 4.5, 45°C); Talaromyces pinophilus [Xu 2018]

Specific activity:
- 11.97 µmol/min/mg (pH 4.5, 45°C); Talaromyces pinophilus [Xu 2018]

Expression:
- up-regulated (induced by glycyrrhizin); Talaromyces pinophilus [Xu 2018]

Localisation:
- extracellular; Talaromyces pinophilus [Xu 2018]

Post-translational modification:
- glycoprotein (highly N-glycosylated protein); Talaromyces pinophilus [Xu 2018]

Variants:
- C331A (the mutant enzyme catalyzes the hydrolysis of glycyrrhizin at less than 5% of the activity compared to the wild-type enzyme); Talaromyces pinophilus [Xu 2018]
- C331D (the mutant enzyme catalyzes the hydrolysis of glycyrrhizin at about 25% of the activity compared to the wild-type enzyme); Talaromyces pinophilus [Xu 2018]
- C331H (the mutant enzyme catalyzes the hydrolysis of glycyrrhizin at about 30% of the activity compared to the wild-type enzyme); Talaromyces pinophilus [Xu 2018]
- C331K (the mutant enzyme catalyzes the hydrolysis of glycyrrhizin at about 25% of the activity compared to the wild-type enzyme); Talaromyces pinophilus [Xu 2018]
- C331L (the mutant enzyme catalyzes the hydrolysis of glycyrrhizin at about 65% of the activity compared to the wild-type enzyme); Talaromyces pinophilus [Xu 2018]
- C331S (the mutant enzyme catalyzes the hydrolysis of glycyrrhizin at about 30% of the activity compared to the wild-type enzyme); Talaromyces pinophilus [Xu 2018]
- H365A (the mutant enzyme catalyzes the hydrolysis of glycyrrhizin at about 40% of the activity compared to the wild-type enzyme); Talaromyces pinophilus [Xu 2018]
- H365C (the mutant enzyme catalyzes the hydrolysis of glycyrrhizin at about 50% of the activity compared to the wild-type enzyme); Talaromyces pinophilus [Xu 2018]
- H365D (the mutant enzyme catalyzes the hydrolysis of glycyrrhizin at about 20% of the activity compared to the wild-type enzyme); Talaromyces pinophilus [Xu 2018]
- H365K (the mutant enzyme catalyzes the hydrolysis of glycyrrhizin at about 60% of the activity compared to the wild-type enzyme); Talaromyces pinophilus [Xu 2018]
- H365L (the mutant enzyme catalyzes the hydrolysis of glycyrrhizin at about 70% of the activity compared to the wild-type enzyme); Talaromyces pinophilus [Xu 2018]
- H365S (the mutant enzyme catalyzes the hydrolysis of glycyrrhizin at about 50% of the activity compared to the wild-type enzyme); Talaromyces pinophilus [Xu 2018]
- Y330A (the mutant enzyme catalyzes the hydrolysis of glycyrrhizin at about 5% of the activity compared to the wild-type enzyme); Talaromyces pinophilus [Xu 2018]
- Y330C (the mutant enzyme catalyzes the hydrolysis of glycyrrhizin at about 40% of the activity compared to the wild-type enzyme); Talaromyces pinophilus [Xu 2018]
- Y330D (the mutant enzyme catalyzes the hydrolysis of glycyrrhizin at about 45% of the activity compared to the wild-type enzyme); Talaromyces pinophilus [Xu 2018]
- Y330F (the mutant enzyme catalyzes the hydrolysis of glycyrrhizin at about 40% of the activity compared to the wild-type enzyme); Talaromyces pinophilus [Xu 2018]
- Y330N (the mutant enzyme catalyzes the hydrolysis of glycyrrhizin at about 55% of the activity compared to the wild-type enzyme); Talaromyces pinophilus [Xu 2018]
- Y330R (the mutant enzyme catalyzes the hydrolysis of glycyrrhizin at about 55% of the activity compared to the wild-type enzyme); Talaromyces pinophilus [Xu 2018]
- Y372A (the mutant enzyme catalyzes the hydrolysis of glycyrrhizin at less than 5% of the activity compared to the wild-type enzyme); Talaromyces pinophilus [Xu 2018]
- Y372C (the mutant enzyme catalyzes the hydrolysis of glycyrrhizin at about 60% of the activity compared to the wild-type enzyme); Talaromyces pinophilus [Xu 2018]
- Y372D (the mutant enzyme catalyzes the hydrolysis of glycyrrhizin at about 20% of the activity compared to the wild-type enzyme); Talaromyces pinophilus [Xu 2018]
- Y372K (the mutant enzyme catalyzes the hydrolysis of glycyrrhizin at about 20% of the activity compared to the wild-type enzyme); Talaromyces pinophilus [Xu 2018]
- Y372L (the mutant enzyme catalyzes the hydrolysis of glycyrrhizin at about 70% of the activity compared to the wild-type enzyme); Talaromyces pinophilus [Xu 2018]
- Y372S (the mutant enzyme catalyzes the hydrolysis of glycyrrhizin at about 55% of the activity compared to the wild-type enzyme); Talaromyces pinophilus [Xu 2018]

Subunits:
- monomer (1 * 85000, SDS-PAGE, N-glycosylated protein); Talaromyces pinophilus [Xu 2018]

Molecular weight:
- 47200 Da (calculated from sequence); Talaromyces pinophilus [Xu 2018]
- 85000 Da (SDS-PAGE); Talaromyces pinophilus [Xu 2018]

pH optimum:
- 4.5; Talaromyces pinophilus [Xu 2018]

pH range:
- 4-5.5 (pH 4.0: about 30% of maximal activity, pH 5.5: about 30% of maximal activity); Talaromyces pinophilus [Xu 2018]

Temperature optimum:
- 50 °C; Talaromyces pinophilus [Xu 2018]

Temperature range:
- 35-60 °C (35°C: about 50% of maximal activity, 60°C: about 40% of maximal activity); Talaromyces pinophilus [Xu 2018]

pH stability:
- 2-7.5 (the enzyme is stable in the pH range of 2.0 to 7.5 at 4°C for 12 h); Talaromyces pinophilus [Xu 2018]

Thermal stability:
- 40 °C (30 min, stable); Talaromyces pinophilus [Xu 2018]
- 60 °C (30 min, the enzyme loses most of its activity); Talaromyces pinophilus [Xu 2018]

Cloning:
- heterologous expression in Pichia pastoris; Talaromyces pinophilus [Xu 2018]

Application:
- synthesis (the enzyme is potentially a powerful biocatalyst for environmentally friendly and cost-effective production of glycyrrhetinic acid 3-O-mono-beta-D-glucuronide); Talaromyces pinophilus [Xu 2018]

Names used:
- glycyrrhizin glucuronohydrolase (glycyrrhetinic acid 3-O-mono-beta-D-glucuronide-forming); Talaromyces pinophilus [Xu 2018]
- TCE0_044r16781; Talaromyces pinophilus [Xu 2018]
- TpGUS79A; Talaromyces pinophilus [Xu 2018]

References:
[Xu 2018] Xu, Y.; Feng, X.; Jia, J.; Chen, X.; Jiang, T.; Rasool, A.; Lv, B.; Qu, L.; Li, C. A novel beta-glucuronidase from Talaromyces pinophilus Li-93 precisely hydrolyzes glycyrrhizin into glycyrrhetinic acid 3-O-mono-bea-D-glucuronide (2018), Appl. Environ. Microbiol., 84, e00755-18 .